antibiotic G 418
Chlorocebus aethiops, Comparative Toxicogenomics Database, MeSH C010680

Interactions in context:
- antibiotic G 418 results in increased expression of and results in decreased activity of GPX1 protein (PMID 16354666)
